Urea degradation in Cereibacter sphaeroides (strain KD131 / KCTC 12085) (Rhodobacter sphaeroides)

Class: Nitrogen metabolism

Sub-pathway: CO(2) and NH(3) from urea (urease route)
Step 1 of 1: Urease subunit gamma, gene ureA (RSKD131_1638), UniProt B9KK51, EC 3.5.1.5
  urea + 2 H2O + H(+) = hydrogencarbonate + 2 NH4(+) [RHEA:20557]
  Location: Cytoplasm
  Evidence for the pathway: by sequence model
Step 1 of 1: Urease subunit beta, gene ureB (RSKD131_1637), UniProt B9KK50, EC 3.5.1.5
  urea + 2 H2O + H(+) = hydrogencarbonate + 2 NH4(+) [RHEA:20557]
  Location: Cytoplasm
  Evidence for the pathway: by sequence model
Step 1 of 1: Urease subunit alpha, gene ureC (RSKD131_1633), UniProt B9KK46, EC 3.5.1.5
  urea + 2 H2O + H(+) = hydrogencarbonate + 2 NH4(+) [RHEA:20557]
  Cofactors: Ni cation
  Location: Cytoplasm
  Evidence for the pathway: by sequence model
